Relations of Homo sapiens CSTF2T in Comparative Toxicogenomics Database, through Pathway Commons
Gene-to-gene relations here were derived automatically, often by joining two papers through a shared chemical. They need not mean that one gene acts on the other.

CSTF2T has its expression controlled by NOG [PMID 27188386].
CSTF2T has its state changed by OGA.
CSTF2T is affected by 3',5'-cyclic UMP; FR900359 [PMID 37730182]; FREE Fe [PMID 20368581]; Iron [PMID 20368581]; Vitamin D metabolite [PMID 20368581]; all-trans-retinoic acid [PMID 21934132]; cadmium atom [PMID 24376830]; copper(II) sulfate [PMID 19549813]; cyclosporin A [PMID 25562108]; dorsomorphin [PMID 27188386]; doxorubicin [PMID 29803840]; enzyme inhibitor [PMID 23301498]; ivermectin [PMID 32959892]; methylmercury chloride [PMID 28001369]; ozone [PMID 35430440]; paracetamol [PMID 21420995]; phenylmercury acetate [PMID 26272509, 27188386]; ribonucleotide; silicon dioxide [PMID 23806026]; sunitinib [PMID 31533062]; temozolomide [PMID 31758290]; trichostatin A [PMID 24935251, 26272509, 27188386]; urethane [PMID 28818685]; valproic acid [PMID 23179753, 24383497, 24935251, 25979313, 26272509, 27188386].